Butyrylthiocholine
Equus caballus, Comparative Toxicogenomics Database, MeSH D002092

Interactions in context:
- BCHE protein results in increased hydrolysis of Butyrylthiocholine (PMID 23279886)
